Regulation of Amyloid Precursor Protein Processing by the Beclin 1 Complex
Regulation of Amyloid Precursor Protein Processing by the Beclin 1 Complex. Philipp A. Jaeger, et al. PLoS One. 2010;5(6):e11102. PMC2886067, F8

In healthy individuals, APP is transcribed in the endoplasmatic reticulum (ER, grey), modified in the golgi network (Golgi, grey) and then shuttled to the cell surface through the secretory pathway (SecP, grey). The cell takes up APP through endocytosis (End, light blue). From here, APP can either be degraded via autophagy (Aut, yellow) and the lysosomes (Lys, dark blue) or APP can be recycled via the recycling endosomes (R-End, light blue) and enter the cycle again. In AD brains and Becn1 deficient cells BECN1 deficiency impairs both induction of autophagy (through the complex with PIK3C3) and autophagosomal degradation (potentially through a complex with an unknown binding partner). APP containing vesicles (endosomes, autophagosomes, and others) build up inside the cell. APP is increasingly cleaved by secretases and large amounts of APP-CTF and Aβ are being released, causing neurotoxic events. The disruption of autophagosomal degradation includes an increasing accumulation of autophagosomes. This accumulation can further inhibit autophagy and BECN1 expression (red arrow), worsening the reduction in APP turnover and degradation.

Possible Mus musculus genes, matched automatically to the figure's text: Ad, App, Becn1
